Ligand: Dll4
Organism: Mus musculus
Protein name: Delta-like protein 4

Receptors in cell-cell communication lists:
1. Notch1 (Neurogenic locus notch homolog protein 1): listed by Baccin 2020, Cain 2020, CellChatDB v2, CellTalkDB, ConnectomeDB2025, Ding 2016, LIANA mouse consensus, NicheNet v1, OmniPath ligrecextra, Skelly 2018, Yuzwa 2016; NOTCH signalling; cell-cell contact; stimulation; membrane ligand; curators' verdict: correct; PMID 22353464, 25700513, 11739188, 16219802, 30289388, 32820046, 10837024, 19494260, 16713569, 16140393, 18988627, 15137944, 23331499
2. Notch3 (Neurogenic locus notch homolog protein 3): listed by Baccin 2020, Cain 2020, CellChatDB v2, CellTalkDB, ConnectomeDB2025, Ding 2016, LIANA mouse consensus, NicheNet v1, OmniPath ligrecextra, Skelly 2018; NOTCH signalling; cell-cell contact; inferred from the human pair; stimulation; membrane ligand; curators' verdict: correct; PMID 22353464, 29230914, 18182388, 15137944, 19494260, 29910816
3. Notch2 (Neurogenic locus notch homolog protein 2): listed by Baccin 2020, Cain 2020, CellChatDB v2, CellTalkDB, ConnectomeDB2025, Ding 2016, LIANA mouse consensus, NicheNet v1, OmniPath ligrecextra; NOTCH signalling; cell-cell contact; stimulation; membrane ligand; curators' verdict: correct; PMID 22353464, 30289388, 32820046, 30181175, 15137944, 22842086, 19494260
4. Notch4 (Neurogenic locus notch homolog protein 4): listed by Baccin 2020, Cain 2020, CellChatDB v2, CellTalkDB, Ding 2016, LIANA mouse consensus, NicheNet v1, OmniPath ligrecextra, Skelly 2018; NOTCH signalling; cell-cell contact; stimulation; membrane ligand; curators' verdict: not expressed; PMID 22353464, 11134954, 12814948, 16219802, 16921404, 10837027, 18988627, 23331499